Schematic of A6B4-SHP2-Fyn signaling
SHP2 Mediates the Localized Activation of Fyn Downstream of the α6β4 Integrin To Promote Carcinoma Invasion  . Xiaoqing Yang, et al. Mol Cell Biol. 2010 Nov;30(22):5306-5317. PMC2976378, F8

Schematic of α6β4-SHP2-Fyn signaling. In the inactive state, the α6β4 integrin and Fyn are localized in proximity in the membrane through their palmitoylation. However, neither Fyn nor SHP2 is active because of intramolecular inhibitory interactions. Upon engagement of the α6β4 integrin with its ligand laminin (active state), the β4 cytoplasmic domain is phosphorylated, which recruits SHP2 through an interaction of its C-SH2 domain with pY1440 and activates SHP2 catalytic activity through the interaction of its N-SH2 domain with pY1494. Fyn is recruited to the complex and activated upon the binding of its SH2 domain to pY580 in the SHP2 C-terminal domain. Although SHP2 phosphatase activity is required for Fyn activation, the specific SHP2 substrates involved are unknown. The localized activation of this α6β4/SHP2/FYN signaling pathway promotes carcinoma invasion. *, phosphorylation event.
